type III secretion protein V
KEGG ortholog K03230
Symbol: yscV, sctV, hrcV, ssaV, invA

Pathways
  Bacterial secretion system (map03070)

Modules
  EHEC/EPEC pathogenicity signature, T3SS and effectors (M00542)
  Xanthomonas spp. pathogenicity signature, T3SS and effectors (M00660)

Functional classification
  KEGG Orthology (KO) > Brite Hierarchies > Protein families: signaling and cellular processes > Secretion system
  Secretion system > Type III secretion system > Type III secretion core apparatus

Genes in model organisms
  Pseudomonas aeruginosa PAO1: pcrD

Cross-references
  COG: COG1298
  TC: 3.A.6.1 3.A.6.3

References
  Hensel M et al. Functional analysis of ssaJ and the ssaK/U operon, 13 genes encoding components of the type III secretion apparatus of Salmonella Pathogenicity Island 2. Mol Microbiol 24:155-67 (1997) PMID:9140973
